capsule polysaccharide degradation locus of Bacteroides thetaiotaomicron (PUL0254)

Experimentally studied polysaccharide utilization locus (dbCAN-PUL).
Substrate: capsule polysaccharide
Direction: degradation
Organism: Bacteroides thetaiotaomicron
Genome: AE015928.1, 462368-490843
Loci: BT_0375-BT_0402
Evidence: gene chips
PMID: 23996813
CAZyme families: GT4,GT4
Paper: Regulated expression of polysaccharide utilization and capsular biosynthesis loci in biofilm and planktonic Bacteroides thetaiotaomicron during growth in chemostats. 23996813, Biotechnol Bioeng. 2014 Jan;111(1):165-73. doi: 10.1002/bit.24994. Epub 2013 Jul 30.

Bacteroides thetaiotaomicron is a prominent member of the human distal gut microbiota that specializes in breaking down diet and host-derived polysaccharides. While polysaccharide utilization has been well studied in B. thetaiotaomicron, other aspects of its behavior are less well characterized, including the factors that allow it to maintain itself in the gut. Biofilm formation may be a mechanism for bacterial retention in the gut. Therefore, we used custom GeneChips to compare the transcriptomes of biofilm and planktonic B. thetaiotaomicron during growth in mono-colonized chemostats. We identified 1,154 genes with a fold-change greater than 2, with confidence greater than or equal to 95%. Among the prominent changes observed in biofilm populations were: (i) greater expression of genes in polysaccharide utilization loci that are involved in foraging of O-glycans normally found in the gut mucosa; and (ii) regulated expression of capsular polysaccharide biosynthesis loci. Hierarchical clustering of the data with different datasets, which were obtained during growth under a range of conditions in minimal media and in intestinal tracts of gnotobiotic mice, revealed that within this group of differentially expressed genes, biofilm communities were more similar to the in vivo samples than to planktonic cells and exhibited features of substrate limitation. The current study also validates the use of chemostats as an in vitro "gnotobiotic" model to study gene expression of attached populations of this bacterium. This is important to gut microbiota research, because bacterial attachment and the consequences of disruptions in attachment are difficult to study in vivo.

Genes in order:

BT_0375, 1-690 (+)
BT_0376, 1042-1620 (+)
BT_0377, 1627-1986 (+)
BT_0378, 2040-3965 (+): transporter, TC 9.B.18.2.1
BT_0379, 4000-5316 (+)
BT_0380, 5321-6394 (+)
BT_0381, 6429-7478 (+): transporter, TC 9.B.18.2.1
BT_0382, 7486-8691 (+)
BT_0383, 8694-9887 (+)
BT_0384, 10609-11742 (+)
BT_0385, 11745-12905 (+)
BT_0386, 12902-14095 (+): signal transduction protein, Fer4
BT_0387, 14095-15411 (+)
BT_0388, 15436-16059 (+)
BT_0389, 16064-16609 (+)
BT_0390, 16614-17978 (+)
BT_0391, 18187-19338 (+): CAZyme, GT4
BT_0392, 19355-20461 (+)
BT_0393, 20463-21068 (+)
BT_0394, 21086-22180 (+): CAZyme, GT4
BT_0395, 22351-22578 (+)
BT_0396, 22761-23750 (+)
BT_0397, 23756-24202 (+)
BT_0398, 24244-25038 (+): transporter, TC 1.B.18.3.3
BT_0399, 25051-26196 (+)
BT_0400, 26211-27500 (+): transporter, TC 8.A.3.3.4
BT_0401, 27497-27715 (-)
BT_0402, 27967-28476 (+)